# putative oxidoreductase
KEGG ortholog K15977

[Functional classification]
KEGG Orthology (KO) > Not Included in Pathway or Brite > Unclassified: metabolism > Others

[Genes in model organisms]
Escherichia coli K-12 MG1655: yphA, yqjF
Bacillus subtilis subsp. subtilis 168: ydfP, catD
Mycobacterium tuberculosis H37Rv: Rv3005c, Rv3064c
Pseudomonas aeruginosa PAO1: PA2864, PA4104

[Cross-references]
COG: COG2259

[References]
Towe S et al. The MarR-type repressor MhqR (YkvE) regulates multiple dioxygenases/glyoxalases and an azoreductase which confer resistance to 2-methylhydroquinone and catechol in Bacillus subtilis. Mol Microbiol 66:40-54 (2007) doi:10.1111/j.1365-2958.2007.05891.x
Nguyen VD et al. Transcriptome and proteome analyses in response to 2-methylhydroquinone and 6-brom-2-vinyl-chroman-4-on reveal different degradation systems involved in the catabolism of aromatic compounds in Bacillus subtilis. Proteomics 7:1391-408 (2007) doi:10.1002/pmic.200700008
